Qualitative consensus tissue‐scale metabolic disruptions in IPF
Altered Metabolism in Idiopathic Pulmonary Fibrosis. Neal I. Callaghan, et al. J Cell Physiol. 2025 Dec 22;240(12). PMC12720235, F2

Qualitative consensus tissue‐scale metabolic disruptions in IPF. Central carbon metabolism (glycolysis, tricarboxylate cycle), lipid and amino acid metabolism, and relevant anaplerotic and offshoot pathways with their upregulated (red) and downregulated (blue) metabolite pools based on summary murine and human data in Table 3. Pools with insufficient data are represented in black, while pools with contradictory findings are represented in brown. Canonical pathways indicated with background color including glycolysis (pink), the tricarboxylic acid cycle (yellow), ketones (green), polyamines (blue), and lipids (orange). Figure created using Biorender
